Alphabaculovirus peptidase MA superfamily
KEGG ortholog K26821

[Functional classification]
- KEGG Orthology (KO) > Not Included in Pathway or Brite > Unclassified: genetic information processing > Viral proteins
